# interferon-stimulated 20 kDa exonuclease-like 2
KEGG ortholog K18329
Symbol: ISG20L2
EC: 3.1.-.-

## Genes in model organisms
Homo sapiens (human): ISG20L2
Mus musculus (house mouse): Isg20l2
Rattus norvegicus (rat): Isg20l1, Isg20l2, Isg20l3
